Class: enzyme

Ligands:
- Endogenous: adenosine 5'-monophosphate (activator, activation, non-selective; pEC50 4.2; human; PMID 16753576)
- A-769662 (activator, activation; pEC50 6.9; rat; PMID 17855357)
- A-769662 (activator, activation; pEC50 6.0; human; PMID 16753576)
- A-769662 (activator, activation; pEC50 6.2; rat; PMID 16753576)
- PF-07293893 (activator, activation; pEC50 7.5; human)
- acadesine (activator, activation, selective; human; PMID 7744080)
- cerdulatinib (inhibitor, inhibition, non-selective; pIC50 8.2; human; PMID 25253883)
- compound 13a [PMID: 23639540] (inhibitor, inhibition; pIC50 7.4; human; PMID 23639540)
- dorsomorphin (inhibitor, inhibition, selective; pIC50 7.4; human; PMID 20932747)

Target: AMP kinase
Family: AMPK subfamily